xylosyl alpha-1,3-xylosyltransferase
EC 2.4.2.62
Class: Transferases > Glycosyltransferases > Pentosyltransferases
Systematic name: UDP-alpha-D-xylose:[EGF-like domain protein]-3-O-[alpha-D-xylosyl-(1->3)-beta-D-glucosyl]-L-serine 3-alpha-D-xylosyltransferase (configuration-retaining)
Also called: XXYLT1 (gene name)

Reaction
* UDP-alpha-D-xylose + [protein with EGF-like domain]-3-O-[alpha-D-xylosyl-(1->3)-beta-D-glucosyl]-L-serine = UDP + [protein with EGF-like domain]-3-O-[alpha-D-xylosyl-(1->3)-alpha-D-xylosyl-(1->3)-beta-D-glucosyl]-L-serine

Reactions in KEGG
* UDP-D-xylose + G03532 <=> UDP + G10913 (R12637)

Substrates
* UDP-alpha-D-xylose; [protein with EGF-like domain]-3-O-[alpha-D-xylosyl-(1->3)-beta-D-glucosyl]-L-serine

Products
* UDP; [protein with EGF-like domain]-3-O-[alpha-D-xylosyl-(1->3)-alpha-D-xylosyl-(1->3)-beta-D-glucosyl]-L-serine

Pathways
* Other types of O-glycan biosynthesis (map00514)

Comment
* The enzyme, found in animals and insects, is involved in the biosynthesis of the alpha-D-xylosyl-(1->3)-alpha-D-xylosyl-(1->3)-beta-D-glucosyl trisaccharide on epidermal growth factor-like (EGF-like) domains. When present on Notch proteins, the trisaccharide functions as a modulator of the signalling activity of this protein.

Orthologs
* xylosyl alpha-1,3-xylosyltransferase (XXYLT1, K23800): human XXYLT1

History
* EC 2.4.2.62 created 2020

References
* Minamida S et al. Detection of UDP-D-xylose: alpha-D-xyloside alpha 1-->3xylosyltransferase activity in human hepatoma cell line HepG2. J Biochem 120:1002-6 (1996) PMID:8982869
* Sethi MK et al. Molecular cloning of a xylosyltransferase that transfers the second xylose to O-glucosylated epidermal growth factor repeats of notch. J Biol Chem 287:2739-48 (2012) PMID:22117070
* Yu H et al. Notch-modifying xylosyltransferase structures support an SNi-like retaining mechanism. Nat Chem Biol 11:847-54 (2015) PMID:26414444
